MNXR171758: reaction in the MetaNetX namespace

Reaction: H(+) + 1,2-di-(9Z-octadecenoyl)-sn-glycero-3-phosphate + phosphate = 1,2-di-(9Z-octadecenoyl)-sn-glycero-3-diphosphate + H2O
Mass and charge balanced.
Compounds:
- H(+) (MNXM1; mnx:PROTON), H, charge 1, SMILES [H+]
- 1,2-di-(9Z-octadecenoyl)-sn-glycero-3-phosphate (MNXM737147; chebi:74546), C39H71O8P, charge -2, SMILES CCCCCCCC/C=C\CCCCCCCC(=O)OC[C@H](COP(=O)([O-])[O-])OC(=O)CCCCCCC/C=C\CCCCCCCC
- phosphate (MNXM9; chebi:43474), HO4P, charge -2, SMILES [H]OP(=O)([O-])[O-]
- 1,2-di-(9Z-octadecenoyl)-sn-glycero-3-diphosphate (MNXM77906; chebi:145439), C39H71O11P2, charge -3, SMILES CCCCCCCC/C=C\CCCCCCCC(=O)OC[C@H](COP(=O)([O-])OP(=O)([O-])[O-])OC(=O)CCCCCCC/C=C\CCCCCCCC
- H2O (WATER; mnx:WATER), H2O, charge 0, SMILES [H]O[H]

The same reaction in each source database:
- Rhea 62092: 1,2-di-(9Z-octadecenoyl)-sn-glycero-3-diphosphate + H2O = 1,2-di-(9Z-octadecenoyl)-sn-glycero-3-phosphate + phosphate + H(+)
